SEED subsystem: ATP-dependent Nuclease

A 2-component ATP-dependent exonuclease

Swiss Prot notes on the B.subtilis version:

CC -!- FUNCTION: The enzyme complex may have a wide variety of catalytic
CC activities including ATP-dependent exonuclease, ATP-stimulated
CC endonuclease, ATP-dependent helicase and DNA-dependent ATPase
CC activities.
CC -!- SUBUNIT: The B.subtilis ATP-dependent nuclease complex is formed
CC by one B subunit in conjunction with one A subunit.
CC -!- SIMILARITY: Belongs to the helicase family. UvrD subfamily.
CC -!- SIMILARITY: Contains 1 uvrD-like helicase C-terminal domain.

LITERATURE

J Bacteriol. 1991 Jun;173(12):3644-55.

Cloning, sequencing, and expression of Bacillus subtilis genes involved in ATP-dependent nuclease synthesis.
Kooistra J, Venema G.

The genes encoding the subunits of the Bacillus subtilis ATP-dependent nuclease (add genes) have been cloned. The genes were located on an 8.8-kb SalI-SmaI chromosomal DNA fragment. Transformants of a recBCD deletion mutant of Escherichia coli with plasmid pGV1 carrying this DNA fragment showed ATP-dependent nuclease activity. Three open reading frames were identified on the 8.8-kb SalI-SmaI fragment, which could encode three proteins with molecular masses of 135 (AddB protein), 141 (AddA protein), and 28 kDa. Only the AddB and AddA proteins are required for ATP-dependent exonuclease activity. Both the AddB and AddA proteins contained a conserved amino acid sequence for ATP binding. In the AddA protein, a number of small regions were present showing a high degree of sequence similarity with regions in the E. coli RecB protein. The AddA protein contained six conserved motifs which were also present in the E. coli helicase II (UvrD protein) and the Rep helicase, suggesting that these motifs are involved in the DNA unwinding activity of the enzyme. When linked to the T7 promoter, a high level of expression was obtained in E. coli.

PMID: 1646786